Bpifb4, Ncl mouse PMID:36635236
GO-CAM causal activity model. Organism: Mus musculus.
Gene products: Bpifb4, Nucleolin

Activities:
1. activity of Bpifb4 [PMID 36635236]
   is causally upstream of or within heart development [PMID 36635236]

2. activity of Bpifb4 [PMID 36635236]
   is causally upstream of or within step 3 (angiogenesis) [PMID 36635236]

3. angiogenesis
   occurs in: pericyte [PMID 36635236]

4. activity of Bpifb4 [PMID 36635236]
   is causally upstream of or within step 5 (ribosome biogenesis) [PMID 36635236]

5. ribosome biogenesis
   occurs in: pericyte [PMID 36635236]

6. activity of Bpifb4 [PMID 36635236]
   is causally upstream of or within step 7 (cell differentiation) [PMID 36635236]

7. cell differentiation
   occurs in: pericyte [PMID 36635236]

8. activity of Bpifb4 [PMID 36635236]
   is causally upstream of or within step 9 (angiogenesis) [PMID 36635236]

9. angiogenesis
   occurs in: endothelial cell [PMID 36635236]

10. activity of Bpifb4 [PMID 36635236]
   is causally upstream of or within rRNA transcription [PMID 36635236]
Other statements:
- protein-containing complex (made of Bpifb4) [PMID 36635236]
- protein-containing complex (made of Nucleolin) [PMID 36635236]